Increase, Reactive oxygen species leads to Increase, porcupine-induced Wnt secretion and Wnt signaling activation
Key event relationship 3505, AOP-Wiki
Upstream event: Increase, Reactive oxygen species
Downstream event: Increase, porcupine-induced Wnt secretion and Wnt signaling activation

Taxa (evidence): Homo sapiens (moderate)
Life stages: All life stages (moderate)
Sex: Unspecific (moderate)

Part of:
- Increase in reactive oxygen species (ROS) leading to human treatment-resistant gastric cancer (AOP 298)

Description:
ROS production causes tissue damage (Gao, Zhou, Lin, Paus, & Yue, 2019). ROS production is involved in Wnt-driven tumorigenesis (Myant et al., 2013). The prolonged ROS induces inflammation leading to carcinogenesis (Vallée & Lecarpentier,2018). Injury causes the Porcupine-induced Wnt secretion (Saha et al., 2016).

Evidence collection:
The references related to reactive oxygen species and human treatment-resistant gastric cancer were searched in PubMed and internet.
Gene expression analysis was performed in diffuse- and intestinal-type gastric cancer to elucidate mechanisms of epithelial-mesenchymal transition in human treatment-resistant gastric cancer.

Biological plausibility:
Sustained ROS increase caused by/causes DNA damage, which will alter several signaling pathways including Wnt signaling.
Macrophages accumulate into injured tissue to recover the tissue damage, which may be followed by porcupine-induced Wnt secretion. ROS stimulate inflammatory factor production and Wnt/beta-catenin signaling (Vallée & Lecarpentier, 2018).

Empirical evidence:
Production of ROS by DNA double-strand break causes tissue damages (Gao et al., 2019).
ROS signaling induces Wnt/beta-catenin signaling (Pérez, Taléns-Visconti, Rius-Pérez, Finamor, & Sastre, 2017).

Uncertainties and inconsistencies:
The balance of ROS signaling is important, and dual effects of ROS should be taken in consideration. The ROS may enhance Wnt/beta-catenin proliferating pathways to promote tumorigenesis, while ROS may disrupt tumor progression by different pro-apoptotic mechanisms (Pérez et al., 2017). It is also known that Wnt signaling induces ROS signaling (Cheung et al., 2016). Wnt/beta-catenin signaling control by ROS needs to be further investigated (Caliceti, Nigro, Rizzo, & Ferrari, 2014).

Known modulating factors:
GPX2, an activator of Wnt/beta-catenin signaling, is identified as a key regulator of intracellular H2O2 levels and an inhibitor of apoptosis (Wang et al., 2019).

Response-response relationship:
ROS induces inflammatory responses (Bhattacharyya, Chattopadhyay, Mitra, & Crowe, 2014). Oxidant induces ROS generation and p38 MAPK activation in macrophages (Conway & Kinter, 2006). ROS induce tissue damage in cardiac myocytes (Miller & Cheung, 2016; Yang et al., 2006).

Time scale:
For the colony formation assay, cells were treated with 400 microM/L H2O2 for 1 week, where the medium was changed every three days (Wang et al., 2019).

Feedback loops:
The reduction in ROS levels in the human serum albumin-treated cerebral ischemia/reperfusion-induced injury may be mediated by Wnt/betacatenin signaling (Tang, Shen, Zhang, Yang, & Liu, 2019).

Taxonomic applicability:
Prolonged ROS induces inflammation and tissue damage in Homo sapiens (Vallée & Lecarpentier, 2018).

References:
Bhattacharyya, A., Chattopadhyay, R., Mitra, S., & Crowe, S. E. (2014). Oxidative stress: an essential factor in the pathogenesis of gastrointestinal mucosal diseases. Physiological reviews, 94(2), 329-354. doi:10.1152/physrev.00040.2012
Caliceti, C., Nigro, P., Rizzo, P., & Ferrari, R. (2014). ROS, Notch, and Wnt signaling pathways: crosstalk between three major regulators of cardiovascular biology. BioMed research international, 2014, 318714-318714. doi:10.1155/2014/318714
Cheung, E. C., Lee, P., Ceteci, F., Nixon, C., Blyth, K., Sansom, O. J., & Vousden, K. H. (2016). Opposing effects of TIGAR- and RAC1-derived ROS on Wnt driven proliferation in the mouse intestine. Genes & development, 30(1), 52-63. doi:10.1101/gad.271130.115
Conway, J. P., & Kinter, M. (2006). Dual role of peroxiredoxin I in macrophage-derived foam cells. The Journal of biological chemistry, 281(38), 27991-28001. doi:10.1074/jbc.M605026200
Gao, Q., Zhou, G., Lin, S.-J., Paus, R., & Yue, Z. (2019). How chemotherapy and radiotherapy damage the tissue: Comparative biology lessons from feather and hair models. Experimental dermatology, 28(4), 413-418. doi:10.1111/exd.13846
Miller, B. A., & Cheung, J. Y. (2016). TRPM2 protects against tissue damage following oxidative stress and ischaemia-reperfusion. The Journal of physiology, 594(15), 4181-4191. doi:10.1113/JP270934
Myant, K. B., Cammareri, P., McGhee, E. J., Ridgway, R. A., Huels, D. J., Cordero, J. B., . . . Sansom, O. J. (2013). ROS production and NF-κB activation triggered by RAC1 facilitate WNT-driven intestinal stem cell proliferation and colorectal cancer initiation. Cell stem cell, 12(6), 761-773. doi:10.1016/j.stem.2013.04.006
Pérez, S., Taléns-Visconti, R., Rius-Pérez, S., Finamor, I., & Sastre, J. (2017). Redox signaling in the gastrointestinal tract. Free radical biology & medicine, 104, 75-103. doi:10.1016/j.freeradbiomed.2016.12.048
Saha, S., Aranda, E., Hayakawa, Y., Bhanja, P., Atay, S., Brodin, N. P., . . . Pollard, J. W. (2016). Macrophage-derived extracellular vesicle-packaged WNTs rescue intestinal stem cells and enhance survival after radiation injury. Nature Communications, 7, 13096-13096. doi:10.1038/ncomms13096
Tang, Y., Shen, J., Zhang, F., Yang, F.-Y., & Liu, M. (2019). Human serum albumin attenuates global cerebral ischemia/reperfusion-induced brain injury in a Wnt/β- Catenin/ROS signaling-dependent manner in rats. Biomedicine & pharmacotherapy = Biomedecine & pharmacotherapie, 115, 108871-108871. doi:10.1016/j.biopha.2019.108871
Vallée, A., & Lecarpentier, Y. (2018). Crosstalk Between Peroxisome Proliferator-Activated Receptor Gamma and the Canonical WNT/β-Catenin Pathway in Chronic Inflammation and Oxidative Stress During Carcinogenesis. Frontiers in immunology, 9, 745-745. doi:10.3389/fimmu.2018.00745
Wang, Y., Cao, P., Alshwmi, M., Jiang, N., Xiao, Z., Jiang, F., . . . Li, S. (2019). GPX2 suppression of H(2)O(2) stress regulates cervical cancer metastasis and apoptosis via activation of the β-catenin-WNT pathway. OncoTargets and therapy, 12, 6639-6651. doi:10.2147/OTT.S208781
Yang, K. T., Chang, W. L., Yang, P. C., Chien, C. L., Lai, M. S., Su, M. J., & Wu, M. L. (2006). Activation of the transient receptor potential M2 channel and poly(ADP-ribose) polymerase is involved in oxidative stress-induced cardiomyocyte death. Cell Death & Differentiation, 13(10), 1815-1826. doi:10.1038/sj.cdd.4401813